Organism: Homo sapiens
Source: CORUM
Cell line: renal proximal tubule cells (nRPTC); HEK-293 cells
Purification: coimmunoprecipitation; fluorescence microscopy
Reference: PMID 22710646

Subunits (2):
- DRD1 (dopamine receptor D1): D(1A) dopamine receptor
- AGTR2 (angiotensin II receptor type 2): Type-2 angiotensin II receptor

Complex: AGTR2-DRD1 complex
In human renal proximal tubule cells, sodium reabsorption is decreased by the dopamine D1-like receptors (D1R/D5) and the angiotensin type 2 receptor (AT2R), whereas the angiotensin type 1 receptor increases sodium reabsorption. Aberrant control of these opposing systems is thought to lead to sodium retention and, subsequently, hypertension. D1Rs and AT2Rs heterodimerized and cooperatively increased cAMP and cGMP production, protein phosphatase 2A activation, sodium-potassium-ATPase internalization, and sodium transport inhibition (PMID: 22710646).
Functions: G protein-coupled receptor signaling pathway; G protein-coupled dopamine receptor signaling pathway; regulation of blood pressure; angiotensin-activated signaling pathway
Drugs: The data suggest that use of an angiotensin type 2 receptor (AT2R) agonist and a method to restore dopamine D1 receptor (D1R) coupling by inhibiting GRK4 expression or providing an increase in proximal tubule cAMP may provide selective antihypertensive therapy. Similarly, the combination of a D1R agonist and an AT1R antagonist may provide an alternative therapeutic approach (PMID: 22710646).
